AMY1C (amylase, alpha 1C (salivary))
Signalling relations curated in SPIKE. Organism: Homo sapiens.

- Interacts with: DEPP1 (IP) [PMID 17353931]; PTN (Y2H) [PMID 16169070]; CD40 (IP) [PMID 17353931]; AKAP14 (Y2H) [PMID 12223483]; CFL1 (Y2H) [PMID 16169070]; AKAP1 (Y2H) [PMID 12223483]; MUC7 (Y2H) [PMID 16203048]; SSRP1 (Y2H) [PMID 16169070]; COPS6 (Y2H) [PMID 16169070]; TMBIM4 (IP) [PMID 17353931]; FILIP1L (IP) [PMID 17353931]; PINX1 (IP) [PMID 17353931]; DISP3 (Y2H) [PMID 16169070]; CFAP91 (Y2H) [PMID 12223483]; MYCBPAP (IP) [PMID 12151104]